S-methyl-L-methionine cycle

2 reactions in ModelSEED biochemistry, ordered through shared intermediates.

1. S-Adenosyl-L-methionine:L-methionine S-methyltransferase (rxn00451): S-Adenosyl-L-methionine + L-Methionine <=> S-Adenosyl-homocysteine + S-Methyl-L-methionine. EC 2.1.1.12; dG'0 0.0 +/- 0.7 kcal/mol (eQuilibrator)
2. S-methylmethionine homocysteine transmethylase (rxn08703): Homocysteine + S-Methyl-L-methionine <=> 2 L-Methionine + H+. EC 2.1.1.10

Classes: L-methionine Salvage; L-methionine Biosynthesis; Proteinogenic Amino Acid Biosynthesis; Amino Acid Biosynthesis